SynGO synapse annotation of Rnf34
Organism: Rattus norvegicus
Type: Gene Ontology causal activity model
Rationale: Figure 7: immunofluorescence imaging of 21DIV cultured hippocampal neurons showed RNF34 co-localization with inhibitory synapse marker proteins GABA-A-gamma2 and GAD. Figure 8: immunogold EM of rat brain cerebellum showed RNF34 localization to both pre- and post-synapses of GABAergic synapses. Postsynaptic localization was observed at or adjacent to the postsynaptic specialization. Presynaptic localization appeared both at the active zone and further from the active zone / plasma membrane. "The EM immunogold data are consistent with the notion that RNF34 is localized at synapses (pre- and post-synaptically), nonsynaptic membranes, and cytoplasm, probably at cytoplasmic organelles such as endosomes. Thus, the immunofluorescence and immunogold data show that although RNF34 is not exclusively localized at GABAergic synapses, the latter frequently show the presence of RNF34. GABAAR clusters frequently have RNF34 associated with them.". Experimental description: Results, Figure 7 legend: "postembedding EM immunogold double-labeling of rat brain cerebellum" antibody: "rabbit (Rb) polyclonal antiserum to RNF34 (anti-RNF34) was generated after immunizing with a C-terminal peptide of the rat RNF34 protein (aa 368-381, CRQYVVRAVHVFKS). The antigenic peptide sequence is identical in human, rat, and mouse"

Annotated activities:
1. activity of Rnf34 [PMID 25193658]
   occurs in: postsynaptic specialization (part of GABA-ergic synapse (part of cerebellum)) [PMID 25193658]
2. activity of Rnf34 [PMID 25193658]
   occurs in: postsynaptic specialization (part of GABA-ergic synapse (part of hippocampal formation)) [PMID 25193658]

Gene products: Rnf34